A KEGG ortholog group

[Pathways]
Spliceosome (map03040)

[Diseases]
Retinitis pigmentosa (H00527)

[Functional classification]
KEGG Orthology (KO) > Brite Hierarchies > Protein families: genetic information processing > Spliceosome
Enzymes > 5. Isomerases > 5.6  Isomerases altering macromolecular conformation > 5.6.2  Enzymes altering nucleic acid conformation > 5.6.2.6  RNA 3'-5' helicase
Spliceosome > Complex B > U4/U6.U5 tri-snRNP components > U5 snRNP specific factors
Spliceosome > Complex C > U4/U6.U5 tri-snRNP components > U5 SnRNP specific factors

Name of this ortholog: pre-mRNA-splicing helicase BRR2
KEGG ortholog K12854
Symbol: SNRNP200, BRR2
EC: 5.6.2.6

[Genes in model organisms]
Homo sapiens (human): SNRNP200
Mus musculus (house mouse): Snrnp200
Drosophila melanogaster (fruit fly): Brr2
Caenorhabditis elegans (nematode): snrp-200
Saccharomyces cerevisiae (budding yeast): BRR2
Arabidopsis thaliana (thale cress): emb1507, AT2G42270
Rattus norvegicus (rat): Snrnp200
Danio rerio (zebrafish): snrnp200
Schizosaccharomyces pombe (fission yeast): brr2
Oryza sativa japonica (Japanese rice): 4328024

[Cross-references]
COG: COG1204
GO: 0034458

[References]
Laggerbauer B et al. The human U5-200kD DEXH-box protein unwinds U4/U6 RNA duplices in vitro. Proc Natl Acad Sci U S A 95:4188-92 (1998) PMID:9539711
